Pathway figure: Cannabinoids' pharmacology
Paper: Cannabinoid Effects on Experimental Colorectal Cancer Models Reduce Aberrant Crypt Foci (ACF) and Tumor Volume: A Systematic Review. Eduardo Orrego-González, et al. Evid Based Complement Alternat Med. 2020;2020:2371527. PMC7387981, F1
Possible Homo sapiens genes, matched automatically to the figure's text: TRPM8, IDE, CTNNB1, RHO

Caption: Overview of cannabinoids' pharmacology. (A) Synthesis of endocannabinoids from membrane lipids. (B) TRPM8 and TRPV1, ionotropic receptors of cannabinoids. (C) Cannabinoid (CB) receptors 1 and 2 coupled to g protein and adenylyl cyclase, cannabinoids; their respective ligands are shown in the image. (D) GPR55 receptor coupled to g protein, Rho GTPase, and MAPK pathway; its respective ligands are shown in the image. (E) Ceramide synthesis de novo induced by endocannabinoids. (F) Reuptake of endocannabinoids and subsequent metabolism. (G) Apoptosome assembly during the mitochondrial pathway of apoptosis. Executioner caspase is cleaved, and the cell undergoes apoptosis. (H) Rimonabant increases β-catenin breakdown and decreases the activity of the T-cell factor/lymphoid enhancer-binding factor (TCF/LEF). Other studied effects of cannabinoids not included in the figure are cytotoxic effects (antiproliferative effects), upregulation of estrogen receptors, reduction of proinflammatory markers, antiangiogenic effects (inhibition of proangiogenic factors), induction of chromosomal abnormalities, and mitotic catastrophe.
